# Preladenant (USAN/INN)
KEGG drug D09717

Properties:
  Formula: C25H29N9O3
  Exact mass: 503.2393
  Mol weight: 503.56

Efficacy:
  Antiparkinsonian, Adenosine A2A receptor antagonist

Targets:
  ADORA2A

Pathways of the targets:
  Neuroactive ligand-receptor interaction (hsa04080)

Classification:
  Target-based classification of drugs > G Protein-coupled receptors > Rhodopsin family > Adenosine > ADORA2A

Comment:
  Treatment of Parkinson's disease

Cross-references:
  CAS: 377727-87-2
  PubChem: 124490457
  LigandBox: D09717
